SEC61A1: innate immunity interactions
Curated in InnateDB. Organism: Homo sapiens.

- ADRB2 interacts with SEC61A1 (physical association). coimmunoprecipitation, epithelial cell, embryonic kidney cell line, PMID 23798571; affinity chromatography technology, PMID 23798571
- Complex of 22 interactors (physical association). anti tag coimmunoprecipitation, epithelial cell, embryonic kidney cell line, PMID 21903422